A compound

## Properties
* Formula: C25H46NO8R

Name of this compound: Glycosyl-N-acylsphingosine
KEGG compound C03701

## Comment
* Generic compound in reaction hierarchy

## Cross-references
* PubChem: 6471
